Pathway figure: Treatment of Cerebral Ischemia Through NMDA Receptors: Metabotropic Signaling and Future Directions
Paper: Treatment of Cerebral Ischemia Through NMDA Receptors: Metabotropic Signaling and Future Directions. Yuanyuan Li, et al. Front Pharmacol. 2022;13:831181. PMC8900870, F1
Text mining of the figure suggests these Homo sapiens genes: SRC, PANX1, NOS1AP

Caption: Overview of metabotropic NMDA receptor (NMDAR) signaling pathways involved in cerebral ischemia. Excessive glutamate binds to the GluN2 subunit of NMDA receptors and initiates several pro-death signaling pathways, such as PI3K-PKC-NOX2, Src-PanX1 and nNOS-MKK3-p38. Glycine binds to the GluN1 subunit of GluN2A-containing NMDA receptors, activates Akt-CREB signaling pathway and promotes the survival of neurons.
